Organism: Homo sapiens

Regulation collected from pathway and interaction resources:
- AR (Androgen receptor) regulates transcription of [this gene product] [HTRIdb; PMID 20610535]
- hsa-miR-33a-5p targets the mRNA of [this gene product] [miRTarBase; PMID 33054489]
- hsa-miR-675 targets the mRNA of [this gene product] [miRTarBase; PMID 22832245]
- Binding partners, no direction known: ATF7IP [HPRD, SPIKE; PMID 15231748]; BAG6 [HPRD, SPIKE; PMID 16169070, 16713569]; EXOSC10 [HPRD, SPIKE; PMID 15231747, 16713569]; NCLN [HINT, HPRD, SPIKE; PMID 33961781, 35271311, 15257293, 16713569]; TOM1L1 [HPRD, SPIKE; PMID 16169070, 16713569]; UBQLN4 [HPRD, SPIKE; PMID 16713569]

Intercellular roles and location: intracellular, transmembrane

Target: NOMO1
Identifier: Q15155
Protein name: BOS complex subunit NOMO1